Recommended decision pathway for UK patients considered for treatment with tolvaptan according to Renal Association guidance based on the NICE decision
Autosomal dominant polycystic kidney disease: recent advances in clinical management. Zhiguo Mao, et al. F1000Res. 2016;5:2029. PMC4991528, F3

NICE has recommended that autosomal dominant polycystic kidney disease patients in England with chronic kidney disease stages 2 or 3 and evidence of rapidly progressive disease are eligible for treatment. This decision differs from that made by the Scottish Medicines Consortium and the European Medicines Agency in excluding patients with chronic kidney disease stage 1. Evidence of rapid disease progression has been defined as a significant decline in estimated glomerular filtration rate or increase in total kidney volume or both. In the absence of such evidence, risk prediction algorithms based on total kidney volume (Mayo Classification) or genotype (PROPKD) are the best predictors of prognosis. NICE, National Institute for Health and Clinical Excellence.

Text mining of the figure suggests these Homo sapiens genes: EGFR, FH, HT
